Type: protein
Organism: Homo sapiens

Curated causal relations that act on it:
Ub:E2 (complex: E2 conjugating enzyme, Ubiquitin) up-regulates the activity of [this protein] by ubiquitination.
  Evidence (PMID 34199813; Homo sapiens): The ubiquitination process is mediated sequentially by three classes of enzymes consisting of a Ub-activating enzyme E1, a Ub-conjugating enzyme E2, and a Ub ligase E3. Ub is first activated by E1 in an adenosine 5′-triphosphate (ATP)-dependent manner t

Regulated entity: WDR59
Identifier: Q6PJI9
Protein name: GATOR2 complex protein WDR59